A KEGG ortholog group

[Pathways]
MAPK signaling pathway (map04010)
Ras signaling pathway (map04014)
Viral carcinogenesis (map05203)

This ortholog is Ras GTPase-activating protein 2.
KEGG ortholog K08053
Symbol: RASA2, GAP1M

[Genes in model organisms]
Homo sapiens (human): RASA2
Mus musculus (house mouse): Rasa2
Rattus norvegicus (rat): Rasa2
Danio rerio (zebrafish): rasa2

[Cross-references]
GO: 0005096

[References]
Kupzig S et al. Studying the spatial and temporal regulation of Ras GTPase-activating proteins. Methods Enzymol 407:64-82 (2006) doi:10.1016/S0076-6879(05)07007-2
Kobayashi M et al. Human rasGTPase-activating protein (human counterpart of GAP1m): sequence of the cDNA, primary structure of the protein, production and chromosomal localization. Gene 175:173-7 (1996) PMID:8917095
